Cell-intrinsic effect of STING activation in tumor cellsThe functionality of the STING signaling pathway can be altered in tumors.A) Oncolytic viruses like HPV or adenoviruses drive E7 or E1A oncoprotein expression
Rationale for STING-targeted cancer immunotherapy. Thaiz Rivera Vargas, et al. Eur J Cancer. ;75:86-97. PMC5362072, F3

Cell-intrinsic effect of STING activation in tumor cellsThe functionality of the STING signaling pathway can be altered in tumors.A) Oncolytic viruses like HPV or adenoviruses drive E7 or E1A oncoprotein expression. These proteins act as STING antagonists able to inhibit the STING pathway, possibly leading to their evasion from immune cells()B) Spontaneous epigenetic silencing of STING signaling components is also observed in various cancer types()C) Tumor DNA damage leads to Natural Killer cell activation through STING-dependent expression of RAE1().D) MUS81 endonuclease induces genomic DNA cleavage and accumulation followed by STING, type I IFN and CD8 T cell dependent rejection of tumor cells()

Automatic matches of the figure's words to Homo sapiens gene names (unchecked): CGAS, RAE1, MUS81
Automatic matches of the figure's words to Mus musculus gene names (unchecked): Cgas, Rae1, Mus81
